Fulvestrant (part 14 of 19)
Homo sapiens, Comparative Toxicogenomics Database, MeSH D000077267

- [bisphenol S co-treated with Fulvestrant] results in decreased methylation of PRKCH gene (PMID 31601247)
- [bisphenol A co-treated with Fulvestrant] results in increased methylation of PRKCZ gene (PMID 31601247)
- [bisphenol A co-treated with Fulvestrant] results in decreased methylation of PRKD3 gene (PMID 31601247)
- [bisphenol A co-treated with Fulvestrant] results in increased methylation of PRKG1 gene (PMID 31601247)
- [bisphenol A co-treated with Fulvestrant] results in increased methylation of PRKN gene (PMID 31601247)
- [bisphenol S co-treated with Fulvestrant] results in increased methylation of PRKX gene (PMID 31601247)
- [bisphenol A co-treated with Fulvestrant] results in decreased methylation of PRL gene (PMID 31601247)
- [Fulvestrant co-treated with Estradiol] results in increased secretion of PRL protein (PMID 15950373)
- [bisphenol A co-treated with Fulvestrant] results in increased methylation of PRMT8 gene (PMID 31601247)
- [bisphenol A co-treated with Fulvestrant] results in decreased methylation of PRNT gene (PMID 31601247)
- [bisphenol A co-treated with Fulvestrant] results in decreased methylation of PROSER2 gene (PMID 31601247)
- [bisphenol A co-treated with Fulvestrant] results in decreased methylation of PROX2 gene (PMID 31601247)
- [bisphenol A co-treated with Fulvestrant] affects the methylation of PRPF18 gene (PMID 31601247)
- [bisphenol A co-treated with Fulvestrant] results in decreased methylation of PRPF40A gene (PMID 31601247)
- [bisphenol A co-treated with Fulvestrant] results in increased methylation of PRPSAP2 gene (PMID 31601247)
- [bisphenol F co-treated with Fulvestrant] results in increased methylation of PRR15L gene (PMID 31601247)
- [bisphenol A co-treated with Fulvestrant] results in decreased methylation of PRR16 gene (PMID 31601247)
- [bisphenol A co-treated with Fulvestrant] results in increased methylation of PRRC1 gene (PMID 31601247)
- [bisphenol A co-treated with Fulvestrant] results in increased methylation of PRRC2A gene (PMID 31601247)
- [bisphenol A co-treated with Fulvestrant] results in decreased methylation of PRRC2B gene (PMID 31601247)
- [bisphenol A co-treated with Fulvestrant] results in decreased methylation of PRRX1 gene (PMID 31601247)
- [bisphenol A co-treated with Fulvestrant] results in decreased methylation of PRRX2 gene (PMID 31601247)
- [bisphenol A co-treated with Fulvestrant] results in decreased methylation of PRSS21 gene (PMID 31601247)
- [bisphenol A co-treated with Fulvestrant] results in increased methylation of PRSS23 gene (PMID 31601247)
- [bisphenol A co-treated with Fulvestrant] results in decreased methylation of PRSS55 gene (PMID 31601247)
- [bisphenol A co-treated with Fulvestrant] results in increased methylation of PRTFDC1 gene (PMID 31601247)
- [bisphenol A co-treated with Fulvestrant] results in increased methylation of PRTG gene (PMID 31601247)
- [bisphenol S co-treated with Fulvestrant] results in decreased methylation of PSD3 gene (PMID 31601247)
- [bisphenol F co-treated with Fulvestrant] results in decreased methylation of PSG6 gene (PMID 31601247)
- [bisphenol A co-treated with Fulvestrant] results in decreased methylation of PSMB8 gene (PMID 31601247)
- [bisphenol A co-treated with Fulvestrant] results in decreased methylation of PSMB9 gene (PMID 31601247)
- [bisphenol A co-treated with Fulvestrant] results in increased methylation of PSTPIP2 gene (PMID 31601247)
- [bisphenol S co-treated with Fulvestrant] results in increased methylation of PTCH1 gene (PMID 31601247)
- [bisphenol A co-treated with Fulvestrant] results in decreased methylation of PTCHD1 gene (PMID 31601247)
- Fulvestrant inhibits the reaction [Quercetin results in increased expression of PTEN protein] (PMID 21732360)
- PTEN protein results in increased susceptibility to Fulvestrant (PMID 19435893)
- [bisphenol A co-treated with Fulvestrant] results in increased methylation of PTGER2 gene (PMID 31601247)
- Fulvestrant inhibits the reaction [Resveratrol inhibits the reaction [TNF protein results in increased expression of PTGER4 mRNA]] (PMID 24771768)
- [bisphenol A co-treated with Fulvestrant] results in decreased methylation of PTGR3 gene (PMID 31601247)
- arsenite inhibits the reaction [Fulvestrant results in increased expression of PTGS2 mRNA] (PMID 31646340)
- Cadmium inhibits the reaction [Fulvestrant results in increased expression of PTGS2 mRNA] (PMID 31646340)
- Fulvestrant inhibits the reaction [2-amino-1-methyl-6-phenylimidazo(4,5-b)pyridine results in increased expression of PTGS2 protein] (PMID 20951759)
- Fulvestrant inhibits the reaction [bisphenol A results in increased expression of PTGS2 mRNA] (PMID 26546977)
- Fulvestrant inhibits the reaction [Estradiol results in decreased expression of PTGS2 mRNA] (PMID 31646340)
- Fulvestrant inhibits the reaction [Hexachlorobenzene results in increased expression of PTGS2 protein] (PMID 32526215)
- Fulvestrant promotes the reaction [3,4,5,3',4'-pentachlorobiphenyl results in increased expression of PTGS2 mRNA] (PMID 21513769)
- Fulvestrant promotes the reaction [Chlorpyrifos results in increased expression of PTGS2 protein] (PMID 32526215)
- [bisphenol A co-treated with Fulvestrant] results in decreased methylation of PTH2R gene (PMID 31601247)
- [bisphenol F co-treated with Fulvestrant] results in decreased methylation of PTK2 gene (PMID 31601247)
- [bisphenol A co-treated with Fulvestrant] results in increased methylation of PTK6 gene (PMID 31601247)
- [bisphenol S co-treated with Fulvestrant] results in increased methylation of PTN gene (PMID 31601247)
- [bisphenol A co-treated with Fulvestrant] results in increased methylation of PTPDC1 gene (PMID 31601247)
- [bisphenol S co-treated with Fulvestrant] results in increased methylation of PTPN1 gene (PMID 31601247)
- [bisphenol S co-treated with Fulvestrant] results in increased methylation of PTPN13 gene (PMID 31601247)
- [bisphenol F co-treated with Fulvestrant] results in increased methylation of PTPN14 gene (PMID 31601247)
- [bisphenol A co-treated with Fulvestrant] results in decreased methylation of PTPN21 gene (PMID 31601247)
- [bisphenol A co-treated with Fulvestrant] results in increased methylation of PTPN23 gene (PMID 31601247)
- [bisphenol A co-treated with Fulvestrant] affects the methylation of PTPRB gene (PMID 31601247)
- [bisphenol A co-treated with Fulvestrant] results in increased methylation of PTPRE gene (PMID 31601247)
- [bisphenol A co-treated with Fulvestrant] results in decreased methylation of PTPRF gene (PMID 31601247)
- [bisphenol S co-treated with Fulvestrant] results in increased methylation of PTPRF gene (PMID 31601247)
- [bisphenol A co-treated with Fulvestrant] results in increased methylation of PTPRG gene (PMID 31601247)
- Fulvestrant inhibits the reaction [afimoxifene results in increased expression of PTPRG mRNA] (PMID 16849584)
- [bisphenol A co-treated with Fulvestrant] results in decreased methylation of PTPRJ gene (PMID 31601247)
- [bisphenol A co-treated with Fulvestrant] results in increased methylation of PTPRK gene (PMID 31601247)
- [bisphenol F co-treated with Fulvestrant] results in increased methylation of PTPRK gene (PMID 31601247)
- [bisphenol A co-treated with Fulvestrant] results in increased methylation of PTPRM gene (PMID 31601247)
- [bisphenol A co-treated with Fulvestrant] affects the methylation of PTPRN2 gene (PMID 31601247)
- [bisphenol S co-treated with Fulvestrant] results in decreased methylation of PTPRN2 gene (PMID 31601247)
- [bisphenol A co-treated with Fulvestrant] results in decreased methylation of PTPRO gene (PMID 31601247)
- [bisphenol A co-treated with Fulvestrant] results in increased methylation of PTPRQ gene (PMID 31601247)
- [bisphenol A co-treated with Fulvestrant] results in decreased methylation of PTPRR gene (PMID 31601247)
- [bisphenol A co-treated with Fulvestrant] results in increased methylation of PTPRS gene (PMID 31601247)
- [Fulvestrant co-treated with Sirolimus] results in decreased expression of PTTG1 mRNA (PMID 19016759)
- [bisphenol A co-treated with Fulvestrant] results in decreased methylation of PUDP gene (PMID 31601247)
- [bisphenol A co-treated with Fulvestrant] affects the methylation of PUM3 gene (PMID 31601247)
- [bisphenol A co-treated with Fulvestrant] results in decreased methylation of PUS10 gene (PMID 31601247)
- [bisphenol F co-treated with Fulvestrant] results in increased methylation of PVALEF gene (PMID 31601247)
- [bisphenol A co-treated with Fulvestrant] results in increased methylation of PVT1 gene (PMID 31601247)
- [bisphenol S co-treated with Fulvestrant] results in decreased methylation of PWP2 gene (PMID 31601247)
- [bisphenol A co-treated with Fulvestrant] results in decreased methylation of PXDNL gene (PMID 31601247)
- [bisphenol A co-treated with Fulvestrant] results in decreased methylation of PXN gene (PMID 31601247)
- [bisphenol A co-treated with Fulvestrant] results in increased methylation of QNG1 gene (PMID 31601247)
- [bisphenol A co-treated with Fulvestrant] results in increased methylation of QTGAL gene (PMID 31601247)
- [bisphenol S co-treated with Fulvestrant] results in decreased methylation of QTGAL gene (PMID 31601247)
- [bisphenol A co-treated with Fulvestrant] results in increased methylation of R3HDM1 gene (PMID 31601247)
- [bisphenol F co-treated with Fulvestrant] results in decreased methylation of R3HDM2 gene (PMID 31601247)
- [bisphenol A co-treated with Fulvestrant] results in increased methylation of RAB11FIP3 gene (PMID 31601247)
- [bisphenol A co-treated with Fulvestrant] results in decreased methylation of RAB11FIP4 gene (PMID 31601247)
- [bisphenol A co-treated with Fulvestrant] results in increased methylation of RAB20 gene (PMID 31601247)
- [bisphenol A co-treated with Fulvestrant] results in decreased methylation of RAB27A gene (PMID 31601247)
- Fulvestrant inhibits the reaction [afimoxifene results in increased expression of RAB30 mRNA] (PMID 16849584)
- [bisphenol A co-treated with Fulvestrant] results in increased methylation of RAB31 gene (PMID 31601247)
- [bisphenol A co-treated with Fulvestrant] results in increased methylation of RAB3IL1 gene (PMID 31601247)
- [bisphenol A co-treated with Fulvestrant] results in increased methylation of RAB40C gene (PMID 31601247)
- [bisphenol A co-treated with Fulvestrant] results in increased methylation of RAB44 gene (PMID 31601247)
- [bisphenol S co-treated with Fulvestrant] results in decreased methylation of RAB4A gene (PMID 31601247)
- [bisphenol A co-treated with Fulvestrant] results in decreased methylation of RABGAP1L gene (PMID 31601247)
- [bisphenol A co-treated with Fulvestrant] results in decreased methylation of RABGGTB gene (PMID 31601247)
- [bisphenol F co-treated with Fulvestrant] results in decreased methylation of RAD17 gene (PMID 31601247)
- [Fulvestrant co-treated with Sirolimus] results in decreased expression of RAD51 mRNA (PMID 19016759)
- [bisphenol A co-treated with Fulvestrant] results in increased methylation of RAD51B gene (PMID 31601247)
- [bisphenol F co-treated with Fulvestrant] results in decreased methylation of RAD51B gene (PMID 31601247)
- [bisphenol F co-treated with Fulvestrant] results in increased methylation of RADX gene (PMID 31601247)
- [bisphenol A co-treated with Fulvestrant] results in decreased methylation of RAI14 gene (PMID 31601247)
- [bisphenol F co-treated with Fulvestrant] results in increased methylation of RAI14 gene (PMID 31601247)
- arsenite inhibits the reaction [Fulvestrant results in increased expression of RALA mRNA] (PMID 31646340)
- Fulvestrant inhibits the reaction [arsenite results in decreased expression of RALA mRNA] (PMID 31646340)
- Fulvestrant inhibits the reaction [Estradiol results in decreased expression of RALA mRNA] (PMID 31646340)
- [bisphenol S co-treated with Fulvestrant] results in increased methylation of RALB gene (PMID 31601247)
- [bisphenol F co-treated with Fulvestrant] results in increased methylation of RALGAPB gene (PMID 31601247)
- [bisphenol A co-treated with Fulvestrant] results in increased methylation of RALGDS gene (PMID 31601247)
- [bisphenol A co-treated with Fulvestrant] results in increased methylation of RAP1GAP gene (PMID 31601247)
- [bisphenol F co-treated with Fulvestrant] results in increased methylation of RAPGEF1 gene (PMID 31601247)
- [bisphenol F co-treated with Fulvestrant] results in increased methylation of RAPGEF3 gene (PMID 31601247)
- [bisphenol A co-treated with Fulvestrant] results in decreased methylation of RAPGEF5 gene (PMID 31601247)
- [bisphenol A co-treated with Fulvestrant] results in increased methylation of RARA gene (PMID 31601247)
- Fulvestrant inhibits the reaction [arsenite results in increased expression of RARA mRNA] (PMID 31646340)
- Fulvestrant inhibits the reaction [Cadmium results in increased expression of RARA mRNA] (PMID 31646340)
- Fulvestrant inhibits the reaction [Estradiol results in increased expression of RARA mRNA] (PMID 31646340)
- Fulvestrant inhibits the reaction [bisphenol A results in decreased expression of and results in decreased secretion of RARRES2 protein] (PMID 29653259)
- Fulvestrant inhibits the reaction [tetrabromobisphenol A results in decreased expression of and results in decreased secretion of RARRES2 protein] (PMID 29653259)
- Fulvestrant inhibits the reaction [tetrachlorodian results in decreased expression of and results in decreased secretion of RARRES2 protein] (PMID 29653259)
- [bisphenol A co-treated with Fulvestrant] results in decreased methylation of RASA1 gene (PMID 31601247)
- [bisphenol A co-treated with Fulvestrant] results in increased methylation of RASA2 gene (PMID 31601247)
- [bisphenol A co-treated with Fulvestrant] affects the methylation of RASA3 gene (PMID 31601247)
- [bisphenol A co-treated with Fulvestrant] results in decreased methylation of RASA4B gene (PMID 31601247)
- [bisphenol A co-treated with Fulvestrant] results in increased methylation of RASAL2 gene (PMID 31601247)
- [bisphenol F co-treated with Fulvestrant] results in increased methylation of RASAL2 gene (PMID 31601247)
- [bisphenol A co-treated with Fulvestrant] results in increased methylation of RASGEF1A gene (PMID 31601247)
- [bisphenol A co-treated with Fulvestrant] results in decreased methylation of RASGRF1 gene (PMID 31601247)
- [bisphenol A co-treated with Fulvestrant] results in decreased methylation of RASGRP1 gene (PMID 31601247)
- [bisphenol A co-treated with Fulvestrant] results in decreased methylation of RASGRP3 gene (PMID 31601247)
- [bisphenol A co-treated with Fulvestrant] results in increased methylation of RASL11B gene (PMID 31601247)
- [bisphenol A co-treated with Fulvestrant] results in increased methylation of RAVER2 gene (PMID 31601247)
- [bisphenol A co-treated with Fulvestrant] results in increased methylation of RB1 gene (PMID 31601247)
- Fulvestrant inhibits the reaction [bisphenol S results in increased phosphorylation of RB1 protein] (PMID 30684532)
- Fulvestrant promotes the reaction [RB1 protein binds to RNR2 promoter] (PMID 21367843)
- RB1 mutant form inhibits the reaction [Fulvestrant promotes the reaction [SIN3B protein binds to RNR2 promoter]] (PMID 21367843)
- [bisphenol A co-treated with Fulvestrant] results in increased methylation of RBFA gene (PMID 31601247)
- [bisphenol S co-treated with Fulvestrant] results in decreased methylation of RBIS gene (PMID 31601247)
- [bisphenol A co-treated with Fulvestrant] results in increased methylation of RBM15-AS1 gene (PMID 31601247)
- [bisphenol A co-treated with Fulvestrant] results in increased methylation of RBM20 gene (PMID 31601247)
- [bisphenol A co-treated with Fulvestrant] affects the methylation of RBM33 gene (PMID 31601247)
- [bisphenol F co-treated with Fulvestrant] results in increased methylation of RBM47 gene (PMID 31601247)
- [bisphenol S co-treated with Fulvestrant] results in increased methylation of RBM47 gene (PMID 31601247)
- [bisphenol A co-treated with Fulvestrant] results in increased methylation of RBMS3 gene (PMID 31601247)
- [bisphenol F co-treated with Fulvestrant] results in decreased methylation of RBMXL2 gene (PMID 31601247)
- [bisphenol A co-treated with Fulvestrant] results in increased methylation of RBPMS gene (PMID 31601247)
- [bisphenol A co-treated with Fulvestrant] results in increased methylation of RCAN2 gene (PMID 31601247)
- [bisphenol A co-treated with Fulvestrant] results in increased methylation of RCBTB2 gene (PMID 31601247)
- [bisphenol A co-treated with Fulvestrant] results in increased methylation of RCL1 gene (PMID 31601247)
- [bisphenol A co-treated with Fulvestrant] results in decreased methylation of RCOR1 gene (PMID 31601247)
- [bisphenol S co-treated with Fulvestrant] results in decreased methylation of RCOR2 gene (PMID 31601247)
- [bisphenol A co-treated with Fulvestrant] results in increased methylation of RCOR3 gene (PMID 31601247)
- [bisphenol A co-treated with Fulvestrant] results in increased methylation of RCVRN gene (PMID 31601247)
- [bisphenol S co-treated with Fulvestrant] results in increased methylation of RCVRN gene (PMID 31601247)
- [bisphenol A co-treated with Fulvestrant] results in decreased methylation of REC8 gene (PMID 31601247)
- [bisphenol A co-treated with Fulvestrant] results in decreased methylation of RECK gene (PMID 31601247)
- [bisphenol S co-treated with Fulvestrant] results in decreased methylation of RECQL5 gene (PMID 31601247)
- [bisphenol A co-treated with Fulvestrant] results in increased methylation of REDIC1 gene (PMID 31601247)
- [bisphenol F co-treated with Fulvestrant] results in decreased methylation of REDIC1 gene (PMID 31601247)
- Fulvestrant inhibits the reaction [bisphenol A results in increased expression of RELA protein] (PMID 27522653)
- Fulvestrant inhibits the reaction [mono-(2-ethylhexyl)phthalate results in increased phosphorylation of RELA protein] (PMID 28390675)
- [bisphenol A co-treated with Fulvestrant] results in decreased methylation of RELL1 gene (PMID 31601247)
- [bisphenol A co-treated with Fulvestrant] results in increased methylation of RELN gene (PMID 31601247)
- [bisphenol A co-treated with Fulvestrant] results in increased methylation of REPS1 gene (PMID 31601247)
- [bisphenol A co-treated with Fulvestrant] results in increased methylation of RERE gene (PMID 31601247)
- [bisphenol S co-treated with Fulvestrant] results in increased methylation of RERG gene (PMID 31601247)
- RERG affects the susceptibility to Fulvestrant (PMID 24169358)
- [bisphenol A co-treated with Fulvestrant] results in increased methylation of RESF1 gene (PMID 31601247)
- [bisphenol F co-treated with Fulvestrant] results in decreased methylation of RFWD3 gene (PMID 31601247)
- [bisphenol A co-treated with Fulvestrant] results in increased methylation of RFXAP gene (PMID 31601247)
- [bisphenol A co-treated with Fulvestrant] results in increased methylation of RGL2 gene (PMID 31601247)
- [bisphenol A co-treated with Fulvestrant] results in increased methylation of RGS1 gene (PMID 31601247)
- [bisphenol A co-treated with Fulvestrant] results in increased methylation of RGS10 gene (PMID 31601247)
- [bisphenol A co-treated with Fulvestrant] results in decreased methylation of RGS12 gene (PMID 31601247)
- [bisphenol S co-treated with Fulvestrant] affects the methylation of RGS12 gene (PMID 31601247)
- [bisphenol A co-treated with Fulvestrant] results in increased methylation of RGS6 gene (PMID 31601247)
- [bisphenol A co-treated with Fulvestrant] results in increased methylation of RGS7 gene (PMID 31601247)
- Fulvestrant inhibits the reaction [Zearalenone results in increased expression of RHOA protein] (PMID 39306225)
- [bisphenol A co-treated with Fulvestrant] results in increased methylation of RHOBTB1 gene (PMID 31601247)
- [bisphenol A co-treated with Fulvestrant] results in increased methylation of RHOBTB2 gene (PMID 31601247)
- [bisphenol A co-treated with Fulvestrant] affects the methylation of RHOT1 gene (PMID 31601247)
- [bisphenol A co-treated with Fulvestrant] affects the methylation of RIMBP2 gene (PMID 31601247)
- [bisphenol A co-treated with Fulvestrant] results in increased methylation of RIMS2 gene (PMID 31601247)
- [bisphenol A co-treated with Fulvestrant] results in increased methylation of RING1 gene (PMID 31601247)
- [bisphenol A co-treated with Fulvestrant] results in increased methylation of RINL gene (PMID 31601247)
- [bisphenol A co-treated with Fulvestrant] results in increased methylation of RIPK3 gene (PMID 31601247)
- [bisphenol A co-treated with Fulvestrant] results in increased methylation of RIPOR2 gene (PMID 31601247)
- [bisphenol A co-treated with Fulvestrant] results in increased methylation of RIPPLY3 gene (PMID 31601247)
- [bisphenol A co-treated with Fulvestrant] results in decreased methylation of RIT2 gene (PMID 31601247)
- [bisphenol A co-treated with Fulvestrant] results in decreased methylation of RLIG1 gene (PMID 31601247)
- [bisphenol A co-treated with Fulvestrant] results in increased methylation of RLN1 gene (PMID 31601247)
- Fulvestrant inhibits the reaction [Estradiol results in increased expression of RLN2 mRNA] (PMID 19416221)
- [bisphenol A co-treated with Fulvestrant] results in increased methylation of RLN3 gene (PMID 31601247)
- [bisphenol A co-treated with Fulvestrant] affects the methylation of RMDN2 gene (PMID 31601247)
- [bisphenol A co-treated with Fulvestrant] results in increased methylation of RMDN3 gene (PMID 31601247)
- [bisphenol A co-treated with Fulvestrant] results in decreased methylation of RNASE11 gene (PMID 31601247)
- [bisphenol A co-treated with Fulvestrant] results in increased methylation of RNASET2 gene (PMID 31601247)
- [bisphenol A co-treated with Fulvestrant] results in increased methylation of RNF121 gene (PMID 31601247)
- [bisphenol A co-treated with Fulvestrant] results in decreased methylation of RNF126P1 gene (PMID 31601247)
- [bisphenol A co-treated with Fulvestrant] results in decreased methylation of RNF144B gene (PMID 31601247)
- [bisphenol A co-treated with Fulvestrant] results in increased methylation of RNF157 gene (PMID 31601247)
- [bisphenol S co-treated with Fulvestrant] results in decreased methylation of RNF216 gene (PMID 31601247)
- [bisphenol A co-treated with Fulvestrant] affects the methylation of RNF217 gene (PMID 31601247)
- [bisphenol A co-treated with Fulvestrant] results in increased methylation of RNF39 gene (PMID 31601247)
- [bisphenol A co-treated with Fulvestrant] results in increased methylation of RNF6 gene (PMID 31601247)
- [bisphenol A co-treated with Fulvestrant] results in increased methylation of RNF8 gene (PMID 31601247)
- [bisphenol A co-treated with Fulvestrant] results in increased methylation of RNLS gene (PMID 31601247)
- [bisphenol S co-treated with Fulvestrant] results in decreased methylation of RNPEP gene (PMID 31601247)
- Fulvestrant promotes the reaction [SIN3B protein binds to RNR2 promoter] (PMID 21367843)
- [bisphenol A co-treated with Fulvestrant] results in decreased methylation of ROBO1 gene (PMID 31601247)
- [bisphenol F co-treated with Fulvestrant] affects the methylation of ROBO2 gene (PMID 31601247)
- [bisphenol F co-treated with Fulvestrant] results in decreased methylation of ROBO4 gene (PMID 31601247)
- Fulvestrant inhibits the reaction [Zearalenone results in increased expression of ROCK1 protein] (PMID 39306225)
- Fulvestrant inhibits the reaction [Zearalenone results in increased expression of ROCK2 protein] (PMID 39306225)
- [bisphenol A co-treated with Fulvestrant] affects the methylation of RORA gene (PMID 31601247)
- [bisphenol A co-treated with Fulvestrant] results in increased methylation of RORB gene (PMID 31601247)
- [bisphenol S co-treated with Fulvestrant] results in increased methylation of RORB gene (PMID 31601247)
- [bisphenol A co-treated with Fulvestrant] results in increased methylation of RP1 gene (PMID 31601247)
- [bisphenol A co-treated with Fulvestrant] results in decreased methylation of RPA2 gene (PMID 31601247)
- [bisphenol A co-treated with Fulvestrant] results in increased methylation of RPA3 gene (PMID 31601247)
- [bisphenol A co-treated with Fulvestrant] results in increased methylation of RPH3A gene (PMID 31601247)
- [bisphenol A co-treated with Fulvestrant] results in decreased methylation of RPL13AP3 gene (PMID 31601247)
- [bisphenol A co-treated with Fulvestrant] results in increased methylation of RPL17 gene (PMID 31601247)
- [bisphenol A co-treated with Fulvestrant] results in increased methylation of RPL34 gene (PMID 31601247)
- [bisphenol A co-treated with Fulvestrant] results in increased methylation of RPL36 gene (PMID 31601247)
- [bisphenol F co-treated with Fulvestrant] results in decreased methylation of RPL39 gene (PMID 31601247)
- [bisphenol S co-treated with Fulvestrant] results in decreased methylation of RPL4 gene (PMID 31601247)
- [bisphenol A co-treated with Fulvestrant] results in increased methylation of RPL8 gene (PMID 31601247)
- [bisphenol A co-treated with Fulvestrant] results in decreased methylation of RPP40 gene (PMID 31601247)
- [bisphenol A co-treated with Fulvestrant] results in increased methylation of RPS4X gene (PMID 31601247)
- [bisphenol A co-treated with Fulvestrant] affects the methylation of RPS6KA2 gene (PMID 31601247)
- [bisphenol S co-treated with Fulvestrant] results in decreased methylation of RPS6KA2 gene (PMID 31601247)
- [bisphenol A co-treated with Fulvestrant] results in increased methylation of RPS6KB2 gene (PMID 31601247)
- [bisphenol A co-treated with Fulvestrant] results in increased methylation of RPTOR gene (PMID 31601247)
- [bisphenol S co-treated with Fulvestrant] results in increased methylation of RPTOR gene (PMID 31601247)
- [bisphenol S co-treated with Fulvestrant] results in decreased methylation of RRAD gene (PMID 31601247)
- [bisphenol A co-treated with Fulvestrant] results in decreased methylation of RRAS2 gene (PMID 31601247)
- [bisphenol A co-treated with Fulvestrant] results in increased methylation of RREB1 gene (PMID 31601247)
- [bisphenol A co-treated with Fulvestrant] results in increased methylation of RRM2 gene (PMID 31601247)
- [bisphenol S co-treated with Fulvestrant] results in decreased methylation of RSBN1L gene (PMID 31601247)
- [bisphenol S co-treated with Fulvestrant] results in decreased methylation of RSPO2 gene (PMID 31601247)
- [bisphenol A co-treated with Fulvestrant] affects the methylation of RSU1 gene (PMID 31601247)
- [bisphenol A co-treated with Fulvestrant] results in increased methylation of RTL4 gene (PMID 31601247)
- [bisphenol S co-treated with Fulvestrant] results in decreased methylation of RTL6 gene (PMID 31601247)
- [bisphenol A co-treated with Fulvestrant] results in increased methylation of RTN3 gene (PMID 31601247)
- [bisphenol A co-treated with Fulvestrant] results in decreased methylation of RTRAF gene (PMID 31601247)
- [bisphenol A co-treated with Fulvestrant] results in decreased methylation of RUNDC3A gene (PMID 31601247)
- [bisphenol S co-treated with Fulvestrant] results in decreased methylation of RUNDC3A gene (PMID 31601247)
- [bisphenol A co-treated with Fulvestrant] results in increased methylation of RUNX1 gene (PMID 31601247)
- [bisphenol S co-treated with Fulvestrant] results in decreased methylation of RUNX1T1 gene (PMID 31601247)
- Fulvestrant inhibits the reaction [Estradiol results in increased expression of RUNX2 mRNA] (PMID 17689939)
- Fulvestrant inhibits the reaction [notoginsenoside R1 results in increased expression of RUNX2 mRNA] (PMID 26362186)
- Fulvestrant inhibits the reaction [Resveratrol results in increased expression of RUNX2 mRNA] (PMID 17689939)
- [bisphenol S co-treated with Fulvestrant] results in decreased methylation of RUNX3 gene (PMID 31601247)
- [bisphenol A co-treated with Fulvestrant] results in increased methylation of RYBP gene (PMID 31601247)
- [bisphenol A co-treated with Fulvestrant] results in increased methylation of RYR2 gene (PMID 31601247)
- arsenite inhibits the reaction [Fulvestrant results in increased expression of S100A5 mRNA] (PMID 31646340)
- [bisphenol A co-treated with Fulvestrant] results in decreased methylation of S100A5 gene (PMID 31601247)
- Estradiol inhibits the reaction [Fulvestrant results in increased expression of S100A5 mRNA] (PMID 31646340)
- [bisphenol A co-treated with Fulvestrant] results in decreased methylation of S1PR3 gene (PMID 31601247)
- [bisphenol A co-treated with Fulvestrant] results in increased methylation of SAA2-SAA4 gene (PMID 31601247)
- arsenite inhibits the reaction [Fulvestrant results in increased expression of SAFB mRNA] (PMID 31646340)
- Cadmium inhibits the reaction [Fulvestrant results in increased expression of SAFB mRNA] (PMID 31646340)
- Estradiol inhibits the reaction [Fulvestrant results in increased expression of SAFB mRNA] (PMID 31646340)
- Fulvestrant inhibits the reaction [Cadmium results in increased expression of SAFB mRNA] (PMID 31646340)
- [bisphenol A co-treated with Fulvestrant] results in decreased methylation of SALL1 gene (PMID 31601247)
- [bisphenol A co-treated with Fulvestrant] results in decreased methylation of SALL3 gene (PMID 31601247)
- [bisphenol F co-treated with Fulvestrant] results in increased methylation of SALL3 gene (PMID 31601247)
- [bisphenol A co-treated with Fulvestrant] results in increased methylation of SAMD11 gene (PMID 31601247)
- [bisphenol F co-treated with Fulvestrant] results in increased methylation of SAMD11 gene (PMID 31601247)
